A KEGG ortholog group

Pathways:
* Ubiquitin mediated proteolysis (map04120)

Functional classification:
* KEGG Orthology (KO) > Brite Hierarchies > Protein families: genetic information processing > Ubiquitin system
* Enzymes > 2. Transferases > 2.3  Acyltransferases > 2.3.2  Aminoacyltransferases > 2.3.2.27  RING-type E3 ubiquitin transferase
* Ubiquitin system > Ubiquitin ligases (E3) > U-box type E3

The ortholog described above: U-box domain-containing protein 5
KEGG ortholog K10600
Symbol: UBOX5, UIP5
EC: 2.3.2.27

Genes in model organisms:
* Homo sapiens (human): UBOX5
* Mus musculus (house mouse): Ubox5
* Drosophila melanogaster (fruit fly): CG2218
* Rattus norvegicus (rat): Ubox5
* Danio rerio (zebrafish): ubox5

References:
* Marin I. Ancient origin of animal U-box ubiquitin ligases. BMC Evol Biol 10:331 (2010) doi:10.1186/1471-2148-10-331
